# 5'-Acylphosphoinosine
KEGG compound C03085

[Properties]
- Formula: C11H12N4O9PR

[Cross-references]
- PubChem: 5983
